MNXR200161: reaction in the MetaNetX namespace

Reaction: S-adenosyl-L-homocysteine (MNXM1102167) + ascomycin (MNXM1370319) + H(+) (MNXM1) = S-adenosyl-L-methionine (MNXM1363767) + 31-O-demethyl-ascomycin (MNXM1559947)
Mass and charge balanced.
Compounds:
- S-adenosyl-L-homocysteine (MNXM1102167; chebi:57856), C14H20N6O5S, charge 0, SMILES NC1=NC=NC2=C1N=CN2[C@@H]1O[C@H](CSCC[C@H]([NH3+])C(=O)[O-])[C@@H](O)[C@H]1O
- ascomycin (MNXM1370319; chebi:29582), C43H69NO12, charge 0, SMILES CC[C@@H]1/C=C(\C)C[C@H](C)C[C@H](OC)[C@H]2O[C@@](O)(C(=O)C(=O)N3CCCC[C@H]3C(=O)O[C@H](/C(C)=C/[C@@H]3CC[C@@H](O)[C@H](OC)C3)[C@H](C)[C@@H](O)CC1=O)[C@H](C)C[C@@H]2OC
- H(+) (MNXM1; mnx:PROTON), H, charge 1, SMILES [H+]
- S-adenosyl-L-methionine (MNXM1363767; chebi:59789), C15H23N6O5S, charge 1, SMILES C[S+](CC[C@H]([NH3+])C(=O)[O-])C[C@H]1O[C@@H](N2C=NC3=C2N=CN=C3N)[C@H](O)[C@@H]1O
- 31-O-demethyl-ascomycin (MNXM1559947; metacycM:CPD-26181), C42H67NO12, charge 0, SMILES CC[C@@H]1/C=C(\C)C[C@H](C)C[C@H](OC)[C@H]2O[C@@](O)(C(=O)C(=O)N3CCCC[C@H]3C(=O)O[C@H](/C(C)=C/[C@@H]3CC[C@@H](O)[C@H](O)C3)[C@H](C)[C@@H](O)CC1=O)[C@H](C)C[C@@H]2OC
EC numbers: 2.1.1.M100

The same reaction in each source database:
- MetaCyc RXN-23618: S-adenosyl-L-methionine + 31-O-demethyl-ascomycin => ascomycin + S-adenosyl-L-homocysteine + H+
